Organism: Homo sapiens
Source: CollecTRI2
Regulator class: other regulator or complex
Content: signed links from curated resources and from text mining of abstracts (ExTRI2); counts in brackets are statements of an increase or a decrease

Activated targets (4):
- MYH7 (myosin heavy chain 7): SIGNOR (2 up, 0 down); PMID 12847114
- NPPB (natriuretic peptide B): GOA
- NPPA (natriuretic peptide A): GOA
- MC1R (melanocortin 1 receptor): SIGNOR (2 up, 0 down); PMID 9767234

Repressed targets (1):
- PPARG (peroxisome proliferator activated receptor gamma): GOA; PMID 28484848

Regulator: EDN1 (endothelin 1)
